# Beta-lactamase (ampC, b4150, UniProt P00811); also called Cephalosporinase

Organism: Escherichia coli K-12 MG1655
EC: 3.5.2.6
Location: Periplasm
General function: Involved in beta-lactamase activity
Specific function: This protein is a serine beta-lactamase with a substrate specificity for cephalosporins

## Pathways
Penicillin and cephalosporin biosynthesis (ec00311); beta-Lactam resistance (ec00312)

## Reactions
Penicillin + Water <=> Penicilloic acid
beta-Lactam + Water <=> Substituted beta-amino acid
Water + a β-lactam => a substituted β-amino acid
A beta-lactam + Water => a substituted beta-amino acid

## Metabolites
Water

## Gene Ontology
Component: cell part; outer membrane-bounded periplasmic space; periplasmic space
Function: beta-lactamase activity; catalytic activity; hydrolase activity; hydrolase activity, acting on carbon-nitrogen (but not peptide) bonds; hydrolase activity, acting on carbon-nitrogen (but not peptide) bonds, in cyclic amides
Process: antibiotic catabolic process; antibiotic metabolic process; cellular metabolic process; drug metabolic process; metabolic process

## References
PMID 12144785, PMID 9278503, PMID 7610040, PMID 7041115, PMID 16738553, PMID 6795623, PMID 12526668, PMID 10595535, PMID 11478888, PMID 9819201